Mechanisms involved in the antiparkinsonian effect of selegiline (SEL), rasagiline (RAS), and safinamide (SAF)
Different Generations of Type-B Monoamine Oxidase Inhibitors in  Parkinson’s Disease: From Bench to Bedside. Marika Alborghetti, et al. Curr Neuropharmacol. 2019 Sep;17(9):861-873. PMC7052841, F1

Mechanisms involved in the antiparkinsonian effect of selegiline (SEL), rasagiline (RAS), and safinamide (SAF). The Figure is a schematic drawing of the basal ganglia motor circuit, with dopaminergic neurons of the substantia nigra pars compacta (SNpc) projecting to the caudate nucleus and putamen (CPU). Striatal projection neurons of the direct and indirect pathway are stimulated and inhibited by D1 and D2 dopamine receptors (D1R, D2R), respectively. Both neurons express NMDA receptors (NMDA-R) and mGlu5 metabotroic glutamate receptors (mGluR5), which are activated by the glutamate released from cortico-striatal fibers (CTX = cerebral cortex). The external globus pallidus (GPe) and the subthatamic nucleus (STN) are the two stations of the indirect pathway. STN glutamatergic neurons send excitatory projections to the internal globus pallidus (GPi) and the substantia nigra pars reticulate (SNpr). Neurons of the direct patway send GABAergic projection to the GPi and SNpr. Dopamine (DA) released from nigro-striatal terminals is taken up by astrocytes, where it is transformed into DOPAC by MAOB. Inhibition of MAOB by SEL, RAS, and SAF enhances DA levels in the striatum. SAF can also inhibit glutamate release in the GP and SNpr. Inhibition of glutamate release in the striatum by SAF was not demonstrated by in vivo microdialysis experiments []. (The color version of the figure is available in the electronic copy of the article).
